MNXR129420: unspecific monooxygenase

Reaction: 4,4'-Dichloroindigo + 2 H2O = 2 4-Chloroindole + 2 O2
Mass and charge balanced.
Compounds:
- 4,4'-Dichloroindigo (MNXM166285; sabiorkM:24996), C16H8Cl2N2O2, charge 0, SMILES O=C1C2=C(Cl)C=CC=C2N/C1=C1\NC2=CC=CC(Cl)=C2C1=O
- H2O (WATER; mnx:WATER), H2O, charge 0, SMILES [H]O[H]
- 4-Chloroindole (MNXM166337; sabiorkM:24941), C8H6ClN, charge 0, SMILES ClC1=C2C=CNC2=CC=C1
- O2 (MNXM735438; chebi:15379), O2, charge 0, SMILES O=O
EC numbers: 1.14.14.1 (unspecific monooxygenase)

The same reaction in each source database:
- SABIO-RK 10077: 2 O2 + 2 4-Chloroindole = 2 H2O + 4,4'-Dichloroindigo
